7 reactions in ModelSEED biochemistry, ordered through shared intermediates.

1. rxn12135 | R08491 | Corynantheal <=> 3 H+ + Cinchoninone
2. rxn25454 | RXN-9211.c | NADPH + 5 H+ + 2 Cinchoninone <=> NADP + Cinchonine + Cinchonidine
3. rxn45504 | unnamed reaction | 2 NADP + Cinchonine + Cinchonidine <=> 2 NADPH + 4 H+ + 2 Cinchoninone
4. rxn12140 | R08497 | Corynantheal <=> Quinidinone
5. rxn25455 | RXN-9212.c | NADPH + 5 H+ + 2 Quinidinone <=> NADP + Quinine + Quinidine
6. rxn47230 | cinchoninone NADPH oxidoreductase | 2 NADP + Quinine + Quinidine <=> 2 NADPH + 4 H+ + 2 Quinidinone
7. rxn43608 | unnamed reaction | Corynantheal + Acceptor <=> Cinchoninone + Donor-H2

These steps belong to the MetaCyc pathway cinchona alkaloids biosynthesis.
Classes: Quinoline Alkaloid Biosynthesis; Alkaloid Biosynthesis; Nitrogen-Containing Secondary Compound Biosynthesis; Secondary Metabolite Biosynthesis